Organism: Mycolicibacterium vanbaalenii (strain DSM 7251 / JCM 13017 / BCRC 16820 / KCTC 9966 / NRRL B-24157 / PYR-1) (Mycobacterium vanbaalenii)

Sub-pathway: protein N(6)-(lipoyl)lysine from octanoyl-[acyl-carrier-protein]
Step 1 of 2: Octanoyltransferase, gene lipB (Mvan_3581), UniProt A1TB25, EC 2.3.1.181
  octanoyl-[ACP] + L-lysyl-[protein] = N(6)-octanoyl-L-lysyl-[protein] + holo-[ACP] + H(+) [RHEA:17665]
  Location: Cytoplasm
  Function: Catalyzes the transfer of endogenously produced octanoic acid from octanoyl-acyl-carrier-protein onto the lipoyl domains of lipoate-dependent enzymes. Lipoyl-ACP can also act as a substrate although octanoyl-ACP is likely to be the physiological substrate.
  Evidence for the pathway: by sequence model

Pathway: protein lipoylation via endogenous pathway (protein modification) in Mycolicibacterium vanbaalenii (strain DSM 7251 / JCM 13017 / BCRC 16820 / KCTC 9966 / NRRL B-24157 / PYR-1) (Mycobacterium vanbaalenii).
